Human-GEM: Vitamin B12 metabolism
Organism: Homo sapiens
3 reactions and 2 genes.

1. aquacob(III)alamin reduction
   2 aquacob(III)alamin + NADPH → 2 cob(II)alamin + H+ + 2 H2O + NADP+  (cytosol)
   Genes: MTRR
   Evidence: PMID 16769880, 24742678, 18779575
   Note: MTRR reduces aquacobalamin with NADPH (PMID:16769880). MMACHC reduces it with glutathione in vitro, without O2 (PMID:24742678), so it is not on this NADPH reaction.

2. cob(II)alamin reduction, EC 2.5.1.17
   2 cob(II)alamin + NADPH → 2 cob(I)alamin + H+ + NADP+  (mitochondria)
   Genes: MMAB
   Evidence: PMID 37526260
   Note: One-electron reduction of cob(II)alamin bound to MMAB, the partial reaction of EC 2.5.1.17 (RHEA:56792); in vitro FDXR and FDX1 with NADPH supply the electrons.

3. ATP:cob(I)alamin Co-beta-adenosyltransferase, EC 2.5.1.17
   ATP + cob(I)alamin + H+ → cobamide-coenzyme + triphosphate  (mitochondria)
   Genes: MMAB

Genes: MTRR, MMAB